PTH1 (SGD:S000001232)
GO-CAM causal activity model. Organism: Saccharomyces cerevisiae S288C.

Annotated activities:
- PTH1 acts in mitochondrial translation [mutant phenotype: PMID 12799450]
- PTH1 has peptidyl-tRNA hydrolase activity [direct assay, genetic interaction: PMID 12475929, PMID 12799450]
Other statements:
- PTH1 (active in mitochondrial matrix) [direct assay: PMID 41118763]
- PTH1 (located in mitochondrion) [high throughput direct assay: PMID 14562095]
- PTH1 (located in mitochondrion) [high throughput direct assay: PMID 14576278]
- PTH1 (located in mitochondrion) [high throughput direct assay: PMID 16823961]